Organism: Mus musculus
Source: miRTarBase
Content: experimentally tested microRNA to target interactions; genes are those of the organism named

Repressed targets with strong evidence (1):
- Ccr7 (C-C motif chemokine receptor 7): Luciferase reporter assay; PMID 26606254

Weak evidence from HITS-CLIP, PMID 21258322 (2):
Apc2, Ifnar1

Weak evidence from HITS-CLIP, PMID 23142080 (1):
- Meis2 (Meis homeobox 2)

Weak evidence from HITS-CLIP, PMID 23597149 (3):
Mup11, Mup17, Nf2

Weak evidence from HITS-CLIP, PMID 25083871 (2):
Lins1, Msi2

microRNA: mmu-miR-202-3p
